YPR204W (SGD:S000006408)
GO-CAM causal activity model. Organism: Saccharomyces cerevisiae S288C.

Annotated activities:
- YPR204W has DNA helicase activity [PMID 9837911]
- YPR204W acts causally upstream of or within biological_process [GO_REF:0000015]
Other statements:
- YPR204W has no recorded location [GO_REF:0000015]